Curated chemical-gene interactions, Comparative Toxicogenomics Database
Organism: Homo sapiens

Effects on cell and tissue processes:
- the compound results in decreased cognition, in Brain (PMID 27740510)

Compound: phenoxyethanol (MeSH C005398)
